Possible Homo sapiens genes, matched automatically to the figure's text: DLAT, PDSS2, E4F1, PPP5C, CHEK1, ATM, ATR, TELO2

Caption: Schematic representation of the different levels of controls exercised by E4F1 on mitochondrial metabolism and the ATM/ATR–CHK1 axis. E4F1 is an ubiquitously expressed transcription factor that binds a limited set of genes (around 100), including its own promoter, as reported in mouse [,] and here in human cells. On the one hand, E4F1 controls genes important for mitochondrial homeostasis and metabolic functions, including a set of genes involved in pyruvate oxidation [,], that we termed a “PDH regulon” and which include DLAT, DLD, MPC1 and slc25A1). On the other hand, E4F1 directly binds and controls the expression of the CHEK1 gene, as observed in mouse cells [] and here in human TNBC cells. Here, we also found that E4F1 directly binds and regulates two other genes, TTI2 and PPP5C, encoding upstream post-translational regulators of the ATM/ATR-CHK1 signaling pathway. TTI2 is a component of the molecular co-chaperone TTT complex which specifically recognizes the newly synthesized ATM and ATR kinases, and is essential for their correct folding and stability [,]. PPP5C is a protein phosphatase that activates ATM, ATR and CHK1 kinase activities [,,]. Other recent reports show that the E4F1 protein also directly interacts with the CHK1 Kinase to modulate CHK1 protein stability and activity [], and also cooperates with PARP-1 and BRG1 to trigger ATM/ATR signaling at DNA lesions []. Altogether, this suggests the existence of a hitherto unidentified “ATM/ATR-CHK1 regulon” controlled by E4F1.
Paper: Multi-Level Control of the ATM/ATR-CHK1 Axis by the Transcription Factor E4F1 in Triple-Negative Breast Cancer. Kalil Batnini, et al. Int J Mol Sci. 2022 Aug;23(16):9217. PMC9409040, F7
Pathway figure: Multi-Level Control of the ATM/ATR-CHK1 Axis by the Transcription Factor E4F1 in Triple-Negative Breast Cancer
